# 7,9,12-Decaketide intermediate 3
KEGG compound C18332

Properties
  Formula: C20H19O8SR

Reactions
  7,9,12-Decaketide intermediate 2 <=> 7,9,12-Decaketide intermediate 3 + 2 H2O (R09266, EC 4.2.1.-)
  7,9,12-Decaketide intermediate 3 <=> Deoxynogalonate (R09325)
  7,9,12-Decaketide intermediate 3 <=> UWM6 (R09340)

Pathways
  Biosynthesis of type II polyketide backbone (map01056)
  Biosynthesis of type II polyketide products (map01057)
  Metabolic pathways (map01100)
  Biosynthesis of secondary metabolites (map01110)

Modules
  Type II polyketide backbone biosynthesis, acyl-CoA + malonyl-CoA => polyketide (M00778)

Comment
  Generic compound in reaction hierarchy

Cross-references
  PubChem: 124489006
  ChEBI: 81678
